# T-box(Leu) regulon

Organism: Bacillus pumilus SAFR-032
Source: RegPrecise 3
Regulator type: RNA regulatory element
Size: 10 genes in 4 operons
Method: comparative genomics reconstruction; positions are relative to the first gene's start codon

Regulated operons:
- leuS. Element: GATAAGAACAGTGAA... at -185 (score 123.2). Genes: leuS (BPUM_2669): Leucyl-tRNA synthetase (EC 6.1.1.4).
- leuA. Element: TGAGAATGCGATGAT... at -322 (score 120.6). Genes: leuA (BPUM_0582): 2-isopropylmalate synthase (EC 2.3.3.13).
- ilvB-ilvH-ilvC-leuA-leuB-leuC-leuD. Element: TCGATAAACGTTGAA... at -370 (score 127.9). Genes: ilvB (BPUM_2472): Acetolactate synthase large subunit (EC 2.2.1.6); ilvH (BPUM_2471): Acetolactate synthase small subunit (EC 2.2.1.6); ilvC (BPUM_2470): Ketol-acid reductoisomerase (EC 1.1.1.86); leuA (BPUM_2469): 2-isopropylmalate synthase (EC 2.3.3.13); leuB (BPUM_2468): 3-isopropylmalate dehydrogenase (EC 1.1.1.85); leuC (BPUM_2467): 3-isopropylmalate dehydratase large subunit (EC 4.2.1.33); leuD (BPUM_2466): 3-isopropylmalate dehydratase small subunit (EC 4.2.1.33).
- yvbW. Element: ATAAAACGCTTTGAC... at -302 (score 120.8). Genes: yvbW (BPUM_3159): Amino acid permease.

Biological process: Amino acid metabolism
Effector: Leu-tRNA
Regulator family: RF00230
Regulog: T-box(Leu) - Bacillales
